Organism: Homo sapiens
Source: miRTarBase
Content: experimentally tested microRNA to target interactions; genes are those of the organism named

Weak evidence from HITS-CLIP, PMID 19536157 (2):
RPL14, VPREB1

Weak evidence from HITS-CLIP, PMID 27418678 (1):
- NMNAT2 (nicotinamide nucleotide adenylyltransferase 2)

Weak evidence from PAR-CLIP, PMID 20371350 (5):
- CACNA1B (calcium voltage-gated channel subunit alpha1 B)
- PCYT2 (phosphate cytidylyltransferase 2, ethanolamine)
- TSPAN10 (tetraspanin 10)
- RUNX1 (RUNX family transcription factor 1)
- MARVELD1 (MARVEL domain containing 1)

Weak evidence from PAR-CLIP, PMID 22100165 (2):
- NDUFA11 (NADH:ubiquinone oxidoreductase subunit A11)
- CBARP (CACN subunit beta associated regulatory protein)

Weak evidence from PAR-CLIP, PMID 23592263 (33):
ARC, BRSK2, C3orf36, CLASP1, CLIP2, CPLX1, CSTF2, DNAH17, EN1, FEM1A, FXYD1, GNAI2, GPAT4, GREM2, HIC2, HOXB8, HOXD3, MELTF, MSI1, NANOS1, PDZD4, PEG10, POU3F3, PRX, RXRB,
SLC47A1, SLC9A3, TOR4A, UNK, VAV3, VGF, WSCD1, ZBTB7B

Weak evidence from PAR-CLIP, PMID 24398324 (2):
- MAPK8IP3 (mitogen-activated protein kinase 8 interacting protein 3)
- PIAS4 (protein inhibitor of activated STAT 4)

Weak evidence from PAR-CLIP, PMID 26701625 (9):
ANKRD23, CELF4, CEP170B, JUNB, LINC03040, MIDEAS, MTSS2, TFAP2A, TRMT5

microRNA: hsa-miR-8072
